CYP17A1 (Homo sapiens): relations recorded in Comparative Toxicogenomics Database
Pathway Commons computed the links between genes from records about chemicals. Many just mean that two genes share a chemical or a treatment in the cited papers.

CYP17A1 catalyses a step that follows the step catalysed by AKR1C3 [PMID 14522586, 25463305]; AKR1D1 [PMID 14522586, 18624455]; SRD5A1 [PMID 14522586, 23183084, 25463305].
CYP17A1 catalyses a step that precedes the step catalysed by ABCB1 [PMID 15290871, 21427057]; AKR1C3 [PMID 14522586, 15555913, 15562394, 15640159, 16030167, 17950253 and 5 more]; AKR1D1 [PMID 14522586, 15555913, 15562394, 15640159, 16030167, 29100959 and 1 more]; ALPP [PMID 1495895, 14522586, 15555913, 15562394, 15640159, 16030167 and 3 more]; CGA [PMID 2197970, 8075637, 8547185, 9536209, 10406467, 19228890 and 9 more]; CGB3 [PMID 21427057, 22429990, 26049154, 26377646, 34536543]; CGB5 [PMID 21427057, 22429990, 26049154, 26377646, 34536543]; CGB8 [PMID 21427057, 22429990, 26049154, 26377646, 34536543]; CYP11B2 [PMID 12783697, 14522586, 15555913, 15562394, 15640159, 16030167 and 3 more]; CYP19A1 [PMID 2171939, 8076586, 8265607, 8530621, 9211678, 9435150 and 24 more]; CYP2C19 [PMID 9714305, 21427057]; CYP3A4 [PMID 12401345, 15562394, 15640159, 15666818, 15845858, 15934942 and 24 more]; CYP3A5 [PMID 15562394, 15640159, 15666818, 15845858, 15934942, 16030167 and 6 more]; CYP3A7 [PMID 15562394, 15640159, 15666818, 15845858, 15934942, 15937338 and 4 more]; CYP7B1 [PMID 10588945, 15562394, 15640159, 15666818, 15934942, 16030167 and 1 more]; DHRS11 [PMID 14522586, 15555913, 15562394, 15640159, 15666818, 15934942 and 3 more]; DHRS3 [PMID 14522586, 15555913, 15562394, 15640159, 16030167, 25451588 and 1 more]; DHRS7 [PMID 14522586, 15555913, 15562394, 15640159, 16030167, 24246760 and 1 more]; FLG [PMID 21427057, 30245359, 34536543]; FSHB [PMID 15781295, 17028438, 18535249, 19587329, 21427057, 29273543 and 1 more]; GSTA1 [PMID 16030167, 17194026, 21427057, 23650189, 29100959]; GSTA2 [PMID 14522586, 15077012, 15555913, 15562394, 15640159, 16030167 and 1 more]; GSTA3 [PMID 16030167, 17194026, 18426392, 21427057, 23650189, 29100959]; HSD17B1 [PMID 15562394, 15640159, 15666818, 15934942, 16030167, 16054388 and 5 more]; HSD17B12 [PMID 2197970, 8075637, 8547185, 9536209, 10406467, 16166196 and 3 more].
CYP17A1 catalyses a step that precedes the step catalysed by HSD17B2 [PMID 7578007, 8099587, 10049998, 12915666, 15562394, 15640159 and 7 more]; HSD17B3 [PMID 2197970, 7578007, 8075637, 8547185, 9536209, 10049998 and 13 more]; HSD17B4 [PMID 15562394, 15640159, 15666818, 15934942, 16030167, 16054388 and 3 more]; HSD17B7 [PMID 16054388, 21427057]; HSD3B1 [PMID 1944309, 2243100, 2770297, 9536209, 9931027, 10406467 and 15 more]; IGF2 [PMID 21427057, 24055520]; LHB [PMID 2197970, 8075637, 8547185, 9536209, 10406467, 17579202 and 9 more]; PRL [PMID 2948424, 6643949, 15562394, 15640159, 15666818, 15934942 and 4 more]; STS [PMID 1606923, 7893148, 10049998, 16030167, 16054388, 17194026 and 1 more]; SULT1E1 [PMID 2268288, 8185618, 9536209, 9931027, 10406467, 11457664 and 6 more]; SULT2A1 [PMID 2268288, 8185618, 9536209, 9931027, 10406467, 10623578 and 18 more]; SULT2B1 [PMID 2268288, 8185618, 9536209, 9799594, 9931027, 10406467 and 9 more]; TGFB1 [PMID 18635743, 21427057].
CYP17A1 changes the state of ABCG5 [PMID 14522586, 15555913, 15562394, 15640159, 15666818, 15934942 and 5 more]; ABCG8 [PMID 14522586, 15555913, 15562394, 15640159, 15666818, 15934942 and 5 more]; ADIPOR1 [PMID 16702327, 23691032]; AHR [PMID 10478797, 15341023]; ALB [PMID 15288375, 26342215]; AR [PMID 9705896, 11118046, 12631293, 12676605, 12730620, 12970580 and 32 more]; BID [PMID 16702327, 19935713]; CXCL8 [PMID 15562394, 15640159, 15666818, 15934942, 16030167, 21427057 and 3 more]; CYP19A1 [PMID 11522339, 14522586, 15341023, 15555913, 15562394, 15640159 and 5 more]; CYP1A1 [PMID 21427057, 27966929]; CYP1A2 [PMID 21427057, 27966929]; CYP1B1 [PMID 19563207, 21427057, 27966929]; CYP3A4 [PMID 21427057, 27966929]; ESR1 [PMID 9048584, 11162928, 11518614, 11944962, 12127041, 12598185 and 26 more]; ESR2 [PMID 11518614, 14522586, 15555913, 15562394, 15640159, 15666818 and 10 more]; FOS [PMID 15562394, 15640159, 15666818, 15934942, 16030167, 25969534 and 1 more]; FSHB [PMID 15535423, 16318399, 21427057, 34536543]; GH1 [PMID 3008584, 18645707]; HSD11B1 [PMID 21427057, 25526675, 34536543]; ICAM1 [PMID 16702327, 29740324]; IGF1 [PMID 16368782, 21427057, 34536543]; IGFBP3 [PMID 15562394, 15640159, 15666818, 15934942, 16030167, 16368782 and 3 more]; IGHG1 [PMID 15288375, 26342215]; IGHG2 [PMID 15288375, 26342215]; IL1B [PMID 16702327, 29740324].
CYP17A1 changes the state of ITGAL [PMID 16702327, 29740324]; ITGB2 [PMID 16702327, 29740324]; JUN [PMID 15562394, 15640159, 15666818, 15934942, 16030167, 25969534 and 1 more]; LHB [PMID 909588, 2685008, 15535423, 15572414, 16318399, 21427057 and 1 more]; MIR21 [PMID 15562394, 15640159, 15666818, 15934942, 16030167, 25969534 and 1 more]; NCOA1 [PMID 21427057, 23383871]; NR1I2 [PMID 14522586, 15555913, 15562394, 15640159, 15666818, 15934942 and 7 more]; NR3C1 [PMID 16030167, 17194026, 18060946, 21427057, 29100959]; NR3C2 [PMID 17105867, 21427057, 34536543]; NRIP1 [PMID 21427057, 23383871]; PGR [PMID 16030167, 17194026, 18060946, 21427057, 25752796, 29100959 and 1 more]; POTEE [PMID 16702327, 33765217]; PPARG [PMID 14522586, 15555913, 15562394, 15640159, 16030167, 21427057 and 3 more]; PRL [PMID 15341023, 32004626]; PTK2 [PMID 16702327, 19935713, 21427057, 22700542]; SELE [PMID 16702327, 29740324]; SHBG [PMID 21427057, 25349334, 34536543]; SLC39A9 [PMID 21427057, 31152826, 34536543]; SULT2A1 [PMID 15562394, 15640159, 15666818, 15934942, 16030167, 24059442 and 1 more]; THRB [PMID 14522586, 15555913, 15562394, 15640159, 16030167, 21427057 and 3 more]; TNF [PMID 15562394, 15640159, 15666818, 15934942, 16030167, 16702327 and 5 more]; TRAF6 [PMID 21427057, 29625166, 34536543]; VEGFA [PMID 16702327, 17289903].
CYP17A1 controls consumption of 17alpha-hydroxypregnenolone [PMID 7578007, 7893148, 9536209, 9931027, 10049998, 10406467 and 8 more]; 17alpha-hydroxyprogesterone [PMID 1714904, 2843762, 7578007, 8550762, 9326943, 9435441 and 12 more]; 3alpha-hydroxy-5beta-pregnan-20-one [PMID 14522586]; 5alpha-pregnane-3,20-dione [PMID 14522586]; Arsenic [PMID 18682255]; androst-5-ene-3,17-dione [PMID 14522586, 15555913, 15562394, 15640159, 16030167, 29100959]; estrogen [PMID 16850246]; pregnenolone [PMID 1714904, 2843762, 7893148, 8550762, 9326943, 9435441 and 14 more]; progesterone [PMID 1714904, 2843762, 7893148, 8550762, 9326943, 9435441 and 12 more].
CYP17A1 controls production of (-)-matairesinol [PMID 16702327]; 16-Hydroxyprogesterone [PMID 17194026]; 17alpha-hydroxypregnenolone [PMID 7893148, 10406467, 16030167, 17194026, 17386955, 29100959]; 17alpha-hydroxyprogesterone [PMID 7893148, 10406467, 16030167, 17194026, 17386955, 21427057 and 1 more]; Enterolactone [PMID 16702327]; androst-4-ene-3,17-dione [PMID 7578007, 10049998, 10406467, 12915666, 14522586, 15555913 and 6 more]; androsterone [PMID 14522586]; corticotropin [PMID 18645707]; dehydroepiandrosterone [PMID 7578007, 7893148, 9536209, 9931027, 10049998, 10406467 and 8 more]; estrogen [PMID 15341023]; estrone [PMID 21427057]; mineralocorticoid [PMID 18645707]; testosterone [PMID 21427057, 34536543].
CYP17A1 has its expression controlled by CGB3; CGB5; CGB8; FGF19; TGFB1 [PMID 15625562].
CYP17A1 has its state changed by ADCYAP1 [PMID 14522586, 19926922]; ADCYAP1R1 [PMID 14522586, 19926922]; ADIPOQ [PMID 14522586, 19081562]; AKR1C4 [PMID 14522586, 21570127]; BMP2 [PMID 14522586, 20639315, 23313114]; CGA [PMID 14522586, 20926582]; CGB3 [PMID 14522586, 16085667, 18191855, 18832102, 19368227, 19541795 and 12 more]; CGB5 [PMID 14522586, 16085667, 18191855, 18832102, 19368227, 19541795 and 12 more]; CGB8 [PMID 14522586, 16085667, 18191855, 18832102, 19368227, 19541795 and 12 more]; CRH [PMID 14522586, 17170093]; CX3CL1 [PMID 14522586, 18292196]; CYP11A1 [PMID 11502818, 14522586, 15819722]; DEK [PMID 18184656, 28558019]; F2 [PMID 14522586, 22207716]; F2R [PMID 14522586, 22207716]; F2RL3 [PMID 14522586, 22207716]; FGF9 [PMID 14522586, 22798350, 22872763]; FSHB [PMID 14522586, 17099214, 17656051, 18325989, 18511507, 18535249 and 13 more]; GNRH1 [PMID 14522586, 19261682]; GSTA1 [PMID 14522586, 23650189]; GSTA3 [PMID 14522586, 18426392, 23650189]; HSD3B1 [PMID 14522586, 16054388]; IGF1 [PMID 14522586, 17656051, 19081562, 21239528, 21315524, 21885231 and 3 more]; LEP [PMID 14522586, 19849856]; LEPR [PMID 14522586, 19849856].
CYP17A1 has its state changed by LHB [PMID 14522586, 16740971, 17154301, 19617652, 19926922, 21220312 and 7 more]; NAMPT [PMID 14522586, 23315983]; NOG [PMID 14522586, 20639315]; NR5A1 [PMID 14522586, 20045459]; PAEP [PMID 14522586, 15852231]; PAPPA [PMID 14522586, 20130263]; POMC [PMID 14522586, 19489000, 21332028]; PRL [PMID 12650681, 14522586]; RAD50 [PMID 14522586, 21520325]; SMAD2 [PMID 14522586]; SMAD3 [PMID 14522586]; TGFB1 [PMID 14522586, 18511507]; TNF [PMID 14522586, 16891052, 19092986]; VIP [PMID 14522586, 19926922].
CYP17A1 is affected by (S)-duloxetine hydrochloride [PMID 29100959]; 1,1,1-trichloro-2,2-bis(4-hydroxyphenyl)ethane [PMID 24451217]; 1,3-dinitrobenzene [PMID 22841810]; 1-naphthylamine [PMID 31100596]; 17alpha-ethynylestradiol [PMID 17418832]; 2,2',3,4,4',5',6-Heptabromodiphenyl ether [PMID 16828825]; 2,2',4,4'-Tetrabromodiphenyl ether [PMID 16828825, 18248924]; 2,3,7,8-tetrabromodibenzodioxine [PMID 17447562]; 2,4,6-tribromophenol [PMID 17447562]; 2,4-dibromophenol [PMID 17447562]; 2,6-dibromophenol [PMID 17447562]; 2-(2-amino-3-methoxyphenyl)chromen-4-one [PMID 17138841, 19913079]; 2-bromophenol [PMID 17447562]; 3',5'-cyclic AMP [PMID 23084589]; 3,3',4,4',5-pentachlorobiphenyl [PMID 12781204, 15703266, 16216300, 20959002, 34256052]; 3,4-dichloroaniline [PMID 31100596]; 4,4'-diaminodiphenylmethane [PMID 31100596]; 4,4'-sulfonyldiphenol [PMID 26751127, 31132128, 33297965, 35595038, 36541330, 37357847]; 4-(5,6,7,8-tetrahydroimidazo[1,5-a]pyridin-5-yl)benzonitrile [PMID 15743198, 15771425]; 4-bromophenyl 2,4-dibromophenyl ether [PMID 18248924]; 8-Br-cAMP [PMID 18336853, 21726595, 22079614, 22546480, 24014645, 34896276]; 9,9-bis(4-hydroxyphenyl)fluorene [PMID 31048237, 35764126, 35987080]; Acetyl tributyl citrate [PMID 28235592]; Chorionic gonadotropin [PMID 28648634]; HT-2 toxin [PMID 22982764].
CYP17A1 is affected by Mitotane [PMID 22546480, 23254310]; Nicotine [PMID 24709674, 27782041, 28986172]; Resveratrol [PMID 22719052, 23557933, 24524197, 24610083, 24875446]; Rosiglitazone [PMID 15072549]; Tramadol [PMID 29100959]; Triptolide [PMID 31557376]; abiraterone [PMID 17194026, 25993309, 29100959, 31330226]; albuterol [PMID 17822730]; all-trans-retinoic acid [PMID 16621909]; alpha-naphthoflavone [PMID 24875446]; alternariol [PMID 23665424]; aminoglutethimide [PMID 16935330]; androst-4-ene-3,17-dione [PMID 15625562]; antalarmin [PMID 16014403]; anthra[1,9-cd]pyrazol-6(2H)-one [PMID 16269825]; apigenin [PMID 23370353]; astressin [PMID 16014403]; benomyl [PMID 25324206]; benzo[a]pyrene [PMID 27901495]; bifenthrin [PMID 23994515, 24449165, 24938463, 26071804, 32408700, 34896276 and 1 more]; bisphenol A [PMID 15901920, 17706920, 18191889, 20144698, 21182934, 21427057 and 18 more]; bisphenol F [PMID 26751127]; bucladesine [PMID 21458522, 35987080]; carbamazepine [PMID 15730543, 19566492]; cetrorelix [PMID 18160741].
CYP17A1 is affected by clotrimazole [PMID 31330226]; colforsin daropate hydrochloride [PMID 15625562, 15886251, 16935330, 17080404, 20726872, 22446829 and 6 more]; cyclosporin A [PMID 19770486, 25562108]; dehydroepiandrosterone [PMID 15625562]; deoxynivalenol [PMID 22982764]; desogestrel [PMID 18160741]; drospirenone [PMID 17418832]; enniatin [PMID 25625232]; flame retardant [PMID 17447562, 18248924, 22446829]; fluconazole [PMID 31330226]; fluorotelomer alcohol [PMID 20615422]; flurbiprofen [PMID 31184881]; fulvestrant [PMID 34537452]; galaxolide [PMID 23084589]; hexachlorocyclohexane [PMID 17080404]; hydroxyflutamide [PMID 29556062]; ketoconazole [PMID 11118046, 15743198, 15771425, 15934942, 16935330, 18423573 and 7 more]; lactone [PMID 19913079]; lamotrigine [PMID 15730543]; levetiracetam [PMID 19566492]; levonorgestrel [PMID 19074003]; metyrapone [PMID 16935330]; miconazole [PMID 31330226]; mycotoxin [PMID 23665424]; pentachlorophenol [PMID 21296122].
CYP17A1 is affected by perflubron [PMID 25871633]; perfluorooctane-1-sulfonic acid [PMID 23074026]; pioglitazone [PMID 15072549, 17138841]; polybromobiphenyl [PMID 16828825]; polychlorobiphenyl [PMID 20924025]; prochloraz [PMID 16375936, 17234647, 17369198, 19733639, 25324206, 26781511]; progesterone; prostaglandin E2 [PMID 19001523]; pyruvic acid [PMID 18184656]; retinoid [PMID 15914525]; sphingosine [PMID 15666826]; sphingosine 1-phosphate [PMID 15666826]; testosterone [PMID 15625562, 20600201, 21669218]; testosterone enanthate [PMID 18160741]; testosterone undecanoate [PMID 19074003]; topiramate [PMID 15730543]; torcetrapib [PMID 28235592]; trans-cinnamic acid [PMID 15072549]; triphenyl phosphate [PMID 26049154]; tris(2-butoxyethyl) phosphate [PMID 26547027, 29024780]; tris(2-chloroethyl) phosphate [PMID 26049154]; troglitazone [PMID 15072549]; valproic acid [PMID 14576182, 15901671, 19566492, 20726872, 23152920, 37505509]; venlafaxine hydrochloride [PMID 29100959].
CYP17A1 is in a complex with CTBP1; CTBP2; NR5A1.